Pathway figure: ZNRF1 signaling pathway mediates oxidative stress–induced neuronal apoptosis and axonal degeneration
Paper: Transducing oxidative stress to death signals in neurons. Xu Cao, et al. J Cell Biol. 2015 Nov 23;211(4):741-743. PMC4657176, F1
Possible Homo sapiens genes, matched automatically to the figure's text: DECR1, EGFR, ZNRF1, AKT1, AKT2, AKT3, PSMA1, PSMA2, PSMA3, PSMA4, PSMA5, PSMA6, PSMA7, PSMA8, PSMB1, PSMB10, PSMB2, PSMB3, PSMB4, PSMB5, PSMB6, PSMB7, PSMB8, PSMB9, PSMC1, PSMC2, PSMC3, PSMC4, PSMC5, PSMC6, PSMD1, PSMD10, PSMD11, PSMD12, PSMD13, PSMD14, PSMD2, PSMD3, PSMD4, PSMD5, PSMD6, PSMD7, PSMD8, PSMD9, PSME1, PSME2, PSME3, PSMF1, SEM1, USP5, DPYSL2, CASP1, CASP2, CASP4, CASP5, CASP6, CASP8, CASP9, CASP10, CASP12, CASP14, CASP3, CASP7

Caption: The ZNRF1 signaling pathway mediates oxidative stress–induced neuronal apoptosis and axonal degeneration. Oxidative stress induced by treatment with 6OHDA or H2O2 or generated by NADPH oxidases in axons upon traumatic injury activates EGFR tyrosine kinase activity and leads to ZNRF1 phosphorylation at Y103. This stimulates the E3 ubiquitin ligase activity of ZNRF1, which ubiquitinates and targets AKT for degradation via the UPS. Degradation of AKT relieves the inhibitory phosphorylation of GSK3β, which then phosphorylates CRMP2 and subjects it to degradation. In axons, CRMP2 is required for microtubule stabilization, whose disassembly results in axonal degeneration. In soma, oxidative stress activates this same ZNRF1 signaling pathway, which causes cleavage and activation of caspase 3, leading to neuronal apoptosis.
